EC 1.1.1.347: geraniol dehydrogenase (NAD(+))

Other names: GeDH
Class: Oxidoreductases (EC 1.-.-.-) > Acting on the CH-OH group of donors (EC 1.1.-.-) > With NAD(+) or NADP(+) as acceptor (EC 1.1.1.-)
Reaction catalysed:
- (2E)-geraniol + NAD(+) = (2E)-geranial + NADH + H(+)
Rhea reactions: (2E)-geraniol + NAD(+) = (2E)-geranial + NADH + H(+) (RHEA:34347)
Comments:
- The enzyme from the bacterium Castellaniella defragrans is most active in vitro with perillyl alcohol.
- The enzyme from the prune mite Carpoglyphus lactis also acts (more slowly) on farnesol but not on nerol.
- Formerly EC 1.1.1.n14.
Cofactors recorded on its proteins: Zn(2+) (3)
Pathways recorded on its proteins:
- Isoprenoid biosynthesis (1)
- Terpene metabolism; monoterpene degradation (1)

Swiss-Prot proteins (3 in 3 organisms):
- Carpoglyphus lactis (Dried fruit mite) (Acarus lactis): gedh (B2NI93)
- Castellaniella defragrans (strain DSM 12143 / CCUG 39792 / 65Phen) (Alcaligenes defragrans): geoA (H1ZV38)
- Tanacetum cinerariifolium (Dalmatian daisy) (Chrysanthemum cinerariifolium): ADH2 (A0A2I7G3B3)
